Organism: Pseudomonas aeruginosa PAO1
Location: Cytoplasmic Membrane
Specific function: catalytic activity

Protein: hypothetical protein (PA4382)